IL-5 signaling pathway(JAK1 JAK2 STAT1 STAT5) ( IL-5 signaling(JAK1 JAK2 STAT1 STAT5) )
Source: INOH, through Pathway Commons. Organism: Homo sapiens.
Pathway Commons derived these pairs by rule from the database's reactions. Any PMIDs belong to those reactions, and may not test the pair. Where INOH names a whole class, such as kinases, every member is listed, tested or not.

Relations between its molecules:
- JAK2 changes the state of CSF2RB [PMID 9162089, 9794243, 10881331, 14564341, 15541651, 17227823]; SHC1 [PMID 1374684, 1381348, 2466336, 2833705, 7543144, 7624799 and 131 more]; STAT1 [PMID 1281555, 7510216, 7512451, 7514165, 7521688, 7537214 and 187 more]; STAT5A [PMID 7521688, 7537213, 7608147, 7720707, 7744007, 8197455 and 182 more]; STAT5B [PMID 7521688, 7537213, 7608147, 7720707, 7744007, 8197455 and 51 more].
- JAK2 controls phosphorylation of CSF2RB [PMID 9794243, 10881331, 14564341, 15541651, 17227823]; SHC1, SHC2, SHC3 [PMID 14564341]; STAT1 [PMID 1281555, 7514165, 7537214, 7690989, 8156998, 8164674 and 158 more]; STAT5A [PMID 7537213, 7720707, 8671609, 8977232, 9153303, 9389692 and 147 more]; STAT5B [PMID 7537213, 7720707, 8671609, 8977232, 9153303, 9389692 and 15 more].
- Found in complexes with one another: CSF2RB, IL5RA, JAK1, JAK2, STAT5A, STAT5B [PMID 9516124, 10857556, 12039028, 12040185, 12773095, 14564341 and 11 more].
- Found in complexes with one another: CSF2RB, IL5, IL5RA, JAK1, JAK2 [PMID 14564341, 15561601].
- Found in complexes with one another: CSF2RB, IL5RA, JAK1, JAK2, SHC1 [PMID 14564341].
- Found in complexes with one another: CSF2RB, IL5RA, JAK1, JAK2, SHC2 [PMID 14564341].
- Found in complexes with one another: CSF2RB, IL5RA, JAK1, JAK2, SHC3 [PMID 14564341].
- Found in complexes with one another: CSF2RB, IL5RA, JAK1, JAK2, STAT1 [PMID 12039028, 12040185, 14564341, 15561601].

Genes (11): CSF2RB, IL5, IL5RA, JAK1, JAK2, SHC1, SHC2, SHC3, STAT1, STAT5A, STAT5B